Relations of Homo sapiens OR2T11 in Comparative Toxicogenomics Database, through Pathway Commons
This database curates links between chemicals and genes. Its gene-to-gene pairs are inferred by rule, often only because both genes are linked to the same chemical, so the cited papers may not show a direct effect.

OR2T11 is affected by CGP 52608 [PMID 28238834]; Resveratrol [PMID 23557933]; aflatoxin B1 [PMID 27153756]; benzo[a]pyrene [PMID 27901495]; cyclosporin A [PMID 27989131]; paracetamol [PMID 26690555].
OR2T11 is in a complex with RORA.